Protein complexes predicted from mass spectrometry experiments, hu.MAP 3.0, confidence level 4 of 6 (1 is the highest)
Organism: Homo sapiens

Complex 09250.1: TPR, CTC1, TEN1, STN1
Complex 09251.1: KCNAB3, HDAC6
Complex 09252.1: MPG, NIPBL, MAU2
Complex 09253.1: FNTA, FNTB, DGKZ, PTP4A1, NAP1L4
Complex 09254.1: TBC1D8, CD70
Complex 09255.1: CHPT1, SLC7A6, ERGIC3
Complex 09256.1: MPHOSPH10, ZBTB48
Complex 09257.1: PTPRN2, NDFIP1, KCNK4
Complex 09258.1: TUBA4A, NME3, NFXL1, GGT7
Complex 09259.1: PDE6D, UBL3, LMNB1, RAB28, LMNB2, TBC1D10A, INPP5E, FBXO10
Complex 09260.1: ORMDL2, ORMDL3, SLC2A12, CHST11
Complex 09261.1: GPC4, FGF1, SDC4, GPC1, TGFBR3, CEACAM7, HBEGF, GPC6
Complex 09262.1: ANKRD18A, NDUFB11, SAMM50
Complex 09263.1: BCAT2, GALC, EEF2KMT
Complex 09264.1: FGF19, BMP8B, NPTX1
Complex 09265.1: PDSS1, MAP3K15, SIRAL2, TNFSF13B
Complex 09266.1: MARK3, MARK2
Complex 09267.1: AQP9, RAB6B, SHPK
Complex 09268.1: AZU1, CFAP58, ELOA2, LRRC17
Complex 09269.1: HYAL1, ICAM5
Complex 09270.1: ST8SIA5, ST8SIA3, DCT, GLB1L2, ITPRIP
Complex 09271.1: AMH, AMHR2, PKN3, SGK3
Complex 09272.1: APBB1, APLP1, APLP2, SYDE2, SYDE1, APBB2
Complex 09273.1: MATN2, P2RX6, CP, F2, PLG, CFB, AGT, A2M, KNG1, APOA2, APOC3, APCS, TTR, HPX, C4BPA, HRG, SERPING1, P0C0L4, SAA2, ORM2, ITIH2, ITIH1, GPX3, SAA4, UBE2U, CIRSR, GDPD1, PHF11
Complex 09274.1: BRCA2, KIF11, MLF1, DNAJB8
Complex 09275.1: SFPQ, NONO, PSPC1
Complex 09276.1: LACC1, TRMT13, OSER1
Complex 09277.1: CHEK1, TDP2, P51784, GPSM2, TCEAL1, INSC, ZUP1, TCEAL4, SCNM1, SBNO2
Complex 09278.1: ALDH1A1, TCN1, TMEM176B, BPIFB2, ITLN2
Complex 09279.1: PRKN, CLK1, RBBP6, SRSF8
Complex 09280.1: AHCYL1, FAM13C, AHCYL2, RASL10B, PITX2
Complex 09281.1: HNRNPR, SYNCRIP, DUSP11, HNRNPA1, HNRNPA2B1, HNRNPH3, HNRNPA3, HNRNPA0, HNRNPD, ELAVL1, ZFR, HNRNPAB, PRMT8, FAM120A
Complex 09282.1: SEC24D, SEC24A, SEC24C, SEC23A, SEC23B, SEC23IP
Complex 09283.1: DCAF8L2, RBX1, CUL4A, CUL4B, DDB1, DCAF6, BRWD3, CRBN, DDA1, DCAF16
Complex 09284.1: USP19, NXNL2, FERD3L, AURKC
Complex 09285.1: TRAT1, GNPNAT1, SPMIP9
Complex 09286.1: PRB1, ZNF865, TYK2, PHLDB3, TNFRSF19
Complex 09287.1: TCERG1, KEAP1, ZNG1F, ZNG1B, ZNG1A
Complex 09288.1: ZNF746, ZNF783, ZNF398, ZNF212, ZNF282, ZNF777
Complex 09289.1: HIRA, PAN2, PAN3, SPATA1, UBN2, TLK2, CDAN1, IPO4, UBN1, ASF1B, TLK1, ASF1A, CDIN1, CABIN1
